Signaling pathways that modulate cardioprotection in CMs
Protective transcriptional mechanisms in cardiomyocytes and cardiac fibroblasts. Cameron S. Brand, et al. J Mol Cell Cardiol. ;132:1-12. PMC6571165, F1

Signaling pathways that modulate cardioprotection in CMs. Mechanical and oxidative stress produced in disease or exercise can induce a complex anti-apoptotic and hypertrophic response in CMs that converges on the RhoA and PI3K/Akt signaling pathways. Stimulation of GPCRs through ligands triggers RhoA-dependent actin polymerization and nuclear localization of MRTFs to activate transcription of MRTF/SRF target genes. Expression of targets such as miR-486 and CCNs, as well as exercise-induced mechanical tension can activate the Akt response to contribute to cardioprotection. RhoA can also modulate the Hippo/YAP signaling pathway to regulate proliferation and stress responsive genes during both development and disease.

Candidate Homo sapiens genes, from OCR of the figure and alias matching: CCN1, MST1, RHOA, BAX, SAV1, CITED4, PTEN, SRF
